estriol 3-glucuronide
Mus musculus, Comparative Toxicogenomics Database, MeSH C022810

Interactions in context:
- estriol 3-glucuronide inhibits the reaction [KL protein results in increased hydrolysis of Glucuronides] (PMID 14701853)
- KL protein results in increased hydrolysis of estriol 3-glucuronide (PMID 14701853)
